# RELCH
Organism: Homo sapiens
Identifier: Q9P260
Protein name: RAB11-binding protein RELCH

Regulation collected from pathway and interaction resources:
1. AR (Androgen receptor) regulates transcription of RELCH [HTRIdb; PMID 20610535]

Intercellular roles and location: intracellular, transmembrane